Pathway: L-ascorbate degradation
Organism: Escherichia coli (strain 55989 / EAEC)

Class: Cofactor degradation

Sub-pathway: D-xylulose 5-phosphate from L-ascorbate
Step 1 of 4: Probable L-ascorbate-6-phosphate lactonase UlaG, gene ulaG (EC55989_4749), UniProt B7LC52, EC 3.1.1.-
  L-ascorbate 6-phosphate + H2O = 3-dehydro-L-gulonate 6-phosphate [RHEA:28803]
  Cofactors: a divalent metal cation
  Location: Cytoplasm
  Evidence for the pathway: by sequence model
Step 2 of 4: 3-keto-L-gulonate-6-phosphate decarboxylase UlaD, gene ulaD (EC55989_4753), UniProt B7LCQ5, EC 4.1.1.85
  3-dehydro-L-gulonate 6-phosphate + H(+) = L-xylulose 5-phosphate + CO2 [RHEA:14353]
  Cofactors: Mg(2+)
  Function: Catalyzes the decarboxylation of 3-keto-L-gulonate-6-P into L-xylulose-5-P. Is involved in the anaerobic L-ascorbate utilization.
  Evidence for the pathway: by sequence model
Step 3 of 4: L-ribulose-5-phosphate 3-epimerase UlaE, gene ulaE (EC55989_4754), UniProt B7LCQ7, EC 5.1.3.22
  L-ribulose 5-phosphate = L-xylulose 5-phosphate [RHEA:18497]
  Function: Catalyzes the isomerization of L-xylulose-5-phosphate to L-ribulose-5-phosphate. Is involved in the anaerobic L-ascorbate utilization.
  Evidence for the pathway: by sequence model
Step 4 of 4: L-ribulose-5-phosphate 4-epimerase UlaF, gene ulaF (EC55989_4755), UniProt B7LCQ8, EC 5.1.3.4
  L-ribulose 5-phosphate = D-xylulose 5-phosphate [RHEA:22368]
  Cofactors: Zn(2+)
  Evidence for the pathway: by sequence model
